Uba2p/Aos1p complex
Organism: Saccharomyces cerevisiae S288C
Source: CYC2008 curated catalogue

Subunits:
AOS1
UBA2

Method: Reconstituted Complex
References: PMID 9312010